A compound

Properties
  Formula: (C22H34O18)n

Reactions
  S-Adenosyl-L-methionine + Glucuronoxylan D-glucuronate <=> S-Adenosyl-L-homocysteine + this compound (R04332, EC 2.1.1.112)

Name of this compound: Glucuronoxylan 4-O-methyl-D-glucuronate
KEGG compound C04459
Also called: 4-O-Methylglucuronoxylan

Comment
  Generic compound in reaction hierarchy
  Same as: G11623

Cross-references
  PubChem: 7085
  ChEBI: 17856
